Pathway: protein lipoylation via endogenous pathway
Organism: Staphylococcus aureus (strain MW2)

Class: Protein modification

Sub-pathway: protein N(6)-(lipoyl)lysine from octanoyl-[acyl-carrier-protein]
Member: Lipoyl synthase, gene lipA (MW0807), UniProt P65287, EC 2.8.1.8
  [[Fe-S] cluster scaffold protein carrying a second [4Fe-4S](2+) cluster] + N(6)-octanoyl-L-lysyl-[protein] + 2 oxidized [2Fe-2S]-[ferredoxin] + 2 S-adenosyl-L-methionine + 4 H(+) = [[Fe-S] cluster scaffold protein] + N(6)-[(R)-dihydrolipoyl]-L-lysyl-[protein] + 4 Fe(3+) + 2 hydrogen sulfide + 2 5'-deoxyadenosine + 2 L-methionine + 2 reduced [2Fe-2S]-[ferredoxin] [RHEA:16585]
  Cofactors: [4Fe-4S] cluster
  Location: Cytoplasm
  Evidence for the pathway: by sequence model
